3-deoxy-D-manno-octulosonic acid-hydrolase
KEGG ortholog K23083
Symbol: kdoH2

Reactions catalysed:
  1-PEtN-KDO2-lipid A + H2O <=> 1-PEtN-KDO-lipid A + 3-Deoxy-D-manno-octulosonate (R12219)

Pathways:
  Lipopolysaccharide biosynthesis (map00540)
  Metabolic pathways (map01100)

Modules:
  KDO2-lipid A modification pathway (M00867)

Functional classification:
  KEGG Orthology (KO) > Brite Hierarchies > Protein families: metabolism > Lipopolysaccharide biosynthesis proteins
  Lipopolysaccharide biosynthesis proteins > Lipid A

Cross-references:
  COG: COG4692

References:
  Stead CM et al. Removal of the outer Kdo from Helicobacter pylori lipopolysaccharide and its impact on the bacterial surface. Mol Microbiol 78:837-52 (2010) doi:10.1111/j.1365-2958.2010.07304.x
